Type: protein
Organism: Homo sapiens

Curated causal relations that act on it:
1. CSF1 (Macrophage colony-stimulating factor 1) up-regulates [this protein] by binding.
  Evidence (PMID 16492764; Homo sapiens): A crystal structure of the signaling complex between human granulocyte colony-stimulating factor (gcsf) and a ligand binding region of gcsf receptor (gcsf-r), has been determined to 2.8 a resolution
2. CSF2 (Granulocyte-macrophage colony-stimulating factor) up-regulates [this protein] by binding.
  Evidence (PMID 7691413; Homo sapiens, neutrophil): A g-csfr expression plasmid was introduced into interleukin-3 (il-3)-dependent mouse myeloid precursor fdc-p1 cells that normally do not respond to g-csf. G-csf stimulated proliferation of the transformants these results suggested that the g-csfr, but not the il-3/gm-csf receptors, transduced the neutrophilic differentiation signal into cells.
  Evidence (PMID 16492764; Homo sapiens, neutrophil): A g-csfr expression plasmid was introduced into interleukin-3 (il-3)-dependent mouse myeloid precursor fdc-p1 cells that normally do not respond to g-csf. G-csf stimulated proliferation of the transformants. These results suggested that the g-csfr, but not the il-3/gm-csf receptors, transduced the neutrophilic differentiation signal into cells
3. CSF3 (Granulocyte colony-stimulating factor) up-regulates [this protein] by binding.
  Evidence (PMID 16492764; Homo sapiens): The gcsf:gcsf-r complex formed a 2:2 stoichiometry by means of a cross-over interaction between the ig-like domains of gcsf-r and gcsf. the ig-like domain cross-over structure necessary for gcsf-r activation is consistent with previously reported thermodynamic and mutational analyses.
4. HCK (Tyrosine-protein kinase HCK) up-regulates the activity of [this protein] by phosphorylation at Tyr787 (LTPSPKSyENLWFQA), Tyr752 (GTSDQVLyGQLLGSP).
  Evidence (PMID 9790917; in vitro): Hck becomes activated upon G-CSF treatment and is, in turn, able to phosphorylate the G-CSF-R, indicating a clear functional and physical involvement in G-CSF signaling. the ability of Hck to phosphorylate the G-CSF-R in vitro, both Y728 and Y763 fit the Src consensus phosphorylation site. we investigated the activation of Hck by the G-CSF-R in intact cells as well as in vitro. These studies revealed recruitment of Hck to activated G-CSF-R, mediated by direct binding via its SH2 domain to multiple phosphotyrosines of the receptor. In addition, we show that Hck becomes activated upon G-CSF treatment and is, in turn, able to phosphorylate the G-CSF-R, indicating a clear functional and physical involvement in G-CSF signaling.
  Evidence (PMID 9790917; in vitro): Hck becomes activated upon G-CSF treatment and is, in turn, able to phosphorylate the G-CSF-R, indicating a clear functional and physical involvement in G-CSF signaling. the ability of Hck to phosphorylate the G-CSF-R in vitro, both Y728 and Y763 fit the Src consensus phosphorylation site

Regulated entity: CSF3R
Identifier: Q99062
Protein name: Granulocyte colony-stimulating factor receptor